# T-box protein 22
KEGG ortholog K10186
Symbol: TBX22

Diseases:
  Cleft palate with ankyloglossia (H00909)

Functional classification:
  KEGG Orthology (KO) > Brite Hierarchies > Protein families: genetic information processing > Transcription factors
  Transcription factors > Eukaryotic type > Other transcription factors > T-box

Genes in model organisms:
  Homo sapiens (human): TBX22
  Mus musculus (house mouse): Tbx22
  Rattus norvegicus (rat): Tbx22
  Danio rerio (zebrafish): tbx22

References:
  Andreou AM et al. TBX22 missense mutations found in patients with X-linked cleft palate affect DNA binding, sumoylation, and transcriptional repression. Am J Hum Genet 81:700-12 (2007) PMID:17846996
